epigallocatechin gallate (part 1 of 2)
Rattus norvegicus, Comparative Toxicogenomics Database, MeSH C045651

Epigallocatechin gallate results in decreased expression of mRNA:
- Acadsb, Acsl1, Fasn, Fbp1, G6pc1, Gpam, Hmgcs1, Mvk, Pck1, Scd (PMID 16988119)
- Abcb11, Nr0b2, Slc10a1, Slc10a2, Slc51a (PMID 23146761)
- Cybb, Il1b, Il6, Nox4, Tnf (PMID 27659729)
- Crp (PMID 19782057)
- Mir122 (PMID 24165878)

Epigallocatechin gallate results in decreased expression of protein:
- Cybb, Il6, Rela, Th, Tnf (PMID 27659729)
- Abcc2 (PMID 23146761)
- Bdnf (PMID 22886603)
- Crp (PMID 19782057)

Epigallocatechin gallate results in increased expression of protein:
- Abcc4, Cyp7a1 (PMID 23146761)
- Gad1, Il10 (PMID 27659729)
- Gstm2 (PMID 10927022)
- Ptgs2 (PMID 15210717)

Epigallocatechin gallate results in increased expression of mRNA:
- Pfkl, Slc2a1 (PMID 16988119)
- Cyp19a1 (PMID 31054310)
- Cyp7a1 (PMID 23146761)
- Gstm2 (PMID 10927022)

Epigallocatechin gallate affects the methylation of gene:
- E2f1, Fan1, Mrps16, Plppr2, Sirt7 (PMID 29381301)

Epigallocatechin gallate affects the expression of protein:
- Bcl2, Myc, Terf2, Tp53 (PMID 22000973)

Epigallocatechin gallate binds to protein:
- Comt, Cyp1a1, Cyp1a2, Cyp2e1 (PMID 23010222)

Epigallocatechin gallate results in increased activity of protein:
- Cat (PMID 31054310)
- Cyp1a1 (PMID 15895106)

Epigallocatechin gallate affects the activity of protein:
- Ces1e (PMID 37353134)
- Mmp13 (PMID 17481882)

Epigallocatechin gallate results in decreased expression of protein modified form:
- Ikbkb (PMID 27659729)

Epigallocatechin gallate results in decreased activity of protein:
- Mgst1 (PMID 23010222)

Interactions in context:
- epigallocatechin gallate analog inhibits the reaction [Dietary Fats results in decreased phosphorylation of ACACA protein] (PMID 39577827)
- epigallocatechin gallate inhibits the reaction [Carbon Tetrachloride results in increased expression of ACTA2 protein] (PMID 19646978)
- epigallocatechin gallate results in increased ubiquitination of and results in increased degradation of and results in decreased secretion of APOB protein (PMID 16227197)
- lactacystin inhibits the reaction [epigallocatechin gallate results in increased ubiquitination of and results in increased degradation of and results in decreased secretion of APOB protein] (PMID 16227197)
- lactacystin inhibits the reaction [epigallocatechin gallate results in increased ubiquitination of and results in increased degradation of APOB protein] (PMID 16227197)
- [epigallocatechin gallate co-treated with coenzyme Q10] inhibits the reaction [Cisplatin results in increased expression of BAX protein] (PMID 33393703)
- epigallocatechin gallate inhibits the reaction [Acrylamide results in increased expression of BAX mRNA] (PMID 27920337)
- epigallocatechin gallate inhibits the reaction [Acrylamide results in increased expression of BAX protein] (PMID 28056603)
- epigallocatechin gallate inhibits the reaction [Morphine results in increased expression of BAX protein] (PMID 32129083)
- [Tea results in increased abundance of epigallocatechin gallate] inhibits the reaction [Histamine results in increased expression of BAX mRNA] (PMID 39322001)
- [epigallocatechin gallate co-treated with coenzyme Q10] inhibits the reaction [Cisplatin results in decreased expression of BCL2 protein] (PMID 33393703)
- epigallocatechin gallate inhibits the reaction [Acrylamide results in decreased expression of BCL2 protein] (PMID 28056603)
- epigallocatechin gallate inhibits the reaction [Morphine results in decreased expression of BCL2 protein] (PMID 32129083)
- [Tea results in increased abundance of epigallocatechin gallate] inhibits the reaction [Histamine results in decreased expression of BCL2 mRNA] (PMID 39322001)
- epigallocatechin gallate inhibits the reaction [ochratoxin A results in increased expression of CASP1 mRNA] (PMID 39299375)
- [candesartan co-treated with epigallocatechin gallate] inhibits the reaction [Gentamicins results in increased expression of CASP3 protein] (PMID 30368989)
- [epigallocatechin gallate co-treated with coenzyme Q10] inhibits the reaction [Cisplatin results in increased cleavage of CASP3 protein] (PMID 33393703)
- epigallocatechin gallate inhibits the reaction [Acrylamide results in increased activity of CASP3 protein] (PMID 27920337)
- epigallocatechin gallate inhibits the reaction [Acrylamide results in increased expression of CASP3 protein] (PMID 28056603)
- epigallocatechin gallate inhibits the reaction [Gentamicins results in increased expression of CASP3 protein] (PMID 30368989)
- epigallocatechin gallate inhibits the reaction [Morphine results in increased cleavage of CASP3 protein] (PMID 32129083)
- epigallocatechin gallate inhibits the reaction [Paraquat results in increased activity of CASP3 protein] (PMID 17936647)
- epigallocatechin gallate promotes the reaction [Sulindac inhibits the reaction [1,2-Dimethylhydrazine results in decreased expression of CASP3 protein]] (PMID 29999212)
- [Tea results in increased abundance of epigallocatechin gallate] inhibits the reaction [Histamine results in increased expression of CASP3 protein] (PMID 39322001)
- epigallocatechin gallate affects the reaction [Doxorubicin affects the expression of and affects the activity of CAT protein] (PMID 20666448)
- [epigallocatechin gallate co-treated with coenzyme Q10] inhibits the reaction [Cisplatin results in decreased activity of CAT protein] (PMID 25382014)
- epigallocatechin gallate inhibits the reaction [1,2-Dimethylhydrazine results in decreased activity of CAT protein] (PMID 33754881)
- epigallocatechin gallate inhibits the reaction [Acrylamide results in decreased activity of CAT protein] (PMID 28056603)
- epigallocatechin gallate inhibits the reaction [Cisplatin results in decreased activity of CAT protein] (PMID 25382014)
- epigallocatechin gallate inhibits the reaction [Ethanol results in decreased activity of CAT protein] (PMID 20020850)
- epigallocatechin gallate inhibits the reaction [lead acetate results in decreased activity of CAT protein] (PMID 31054310)
- epigallocatechin gallate inhibits the reaction [[Arachidonic Acid co-treated with ferric chloride] results in decreased activity of CES1 protein] (PMID 37353134)
- epigallocatechin gallate inhibits the reaction [Hydrogen Peroxide results in decreased activity of CES1 protein] (PMID 37353134)
- epigallocatechin gallate inhibits the reaction [Oxygen deficiency results in increased expression of COL3A1 mRNA] (PMID 28478070)
- [Oxygen deficiency results in increased susceptibility to epigallocatechin gallate] which results in decreased expression of COL3A1 mRNA (PMID 28478070)
- epigallocatechin gallate analog inhibits the reaction [Dietary Fats results in decreased expression of CPT1A protein] (PMID 39577827)
- epigallocatechin gallate promotes the reaction [Sulindac inhibits the reaction [1,2-Dimethylhydrazine results in increased expression of CTNNB1 protein]] (PMID 29999212)
- epigallocatechin gallate inhibits the reaction [Isoproterenol results in increased activity of CTSB protein] (PMID 18294627)
- epigallocatechin gallate inhibits the reaction [Isoproterenol affects the activity of CTSD protein] (PMID 18294627)
- epigallocatechin gallate inhibits the reaction [CXCL1 protein results in increased abundance of Calcium] (PMID 15237969)
- epigallocatechin gallate inhibits the reaction [IL1B protein results in increased expression of CXCL1 protein] (PMID 15237969)
- epigallocatechin gallate inhibits the reaction [Lipopolysaccharides results in increased expression of CXCL1 protein] (PMID 15237969)
- epigallocatechin gallate inhibits the reaction [Acrylamide results in increased expression of CYCS protein] (PMID 28056603)
- epigallocatechin gallate inhibits the reaction [lead acetate results in decreased expression of CYP19A1 mRNA] (PMID 31054310)
- epigallocatechin gallate inhibits the reaction [Paraquat results in increased expression of DIABLO protein] (PMID 17936647)
- epigallocatechin gallate analog inhibits the reaction [Dietary Fats results in increased expression of FASN1 protein] (PMID 39577827)
- [Tea results in increased abundance of epigallocatechin gallate] inhibits the reaction [Histamine results in increased expression of GFAP protein] (PMID 39322001)
- [epigallocatechin gallate co-treated with coenzyme Q10] inhibits the reaction [Cisplatin results in increased activity of GPT protein] (PMID 33393703)
- [1-Methyl-4-phenylpyridinium co-treated with epigallocatechin gallate] results in increased expression of GPX1 mRNA (PMID 22742579)
- epigallocatechin gallate inhibits the reaction [Acrylamide results in decreased activity of GPX1 protein] (PMID 28056603)
- epigallocatechin gallate inhibits the reaction [ochratoxin A results in increased expression of GSDMD mRNA] (PMID 39299375)
- [epigallocatechin gallate co-treated with coenzyme Q10] inhibits the reaction [Cisplatin results in decreased activity of GSR protein] (PMID 33393703)
- epigallocatechin gallate inhibits the reaction [1,2-Dimethylhydrazine results in decreased activity of GSR protein] (PMID 33754881)
- epigallocatechin gallate inhibits the reaction [Ethanol results in decreased activity of GSR protein] (PMID 20020850)
- epigallocatechin gallate inhibits the reaction [Isoproterenol results in increased activity of GUSB protein] (PMID 18294627)
- [Carbon Tetrachloride co-treated with epigallocatechin gallate] results in decreased expression of IGF1R mRNA (PMID 19646978)
- epigallocatechin gallate inhibits the reaction [ochratoxin A results in increased expression of IL18 mRNA] (PMID 39299375)
- [candesartan co-treated with epigallocatechin gallate] inhibits the reaction [Gentamicins results in increased expression of IL1B protein] (PMID 30368989)
- epigallocatechin gallate inhibits the reaction [Gentamicins results in increased expression of IL1B protein] (PMID 30368989)
- epigallocatechin gallate inhibits the reaction [ochratoxin A results in increased expression of IL1B mRNA] (PMID 39299375)
- epigallocatechin gallate results in decreased expression of and results in decreased secretion of IL1B protein (PMID 27659729)
- epigallocatechin gallate inhibits the reaction [1,2-Dimethylhydrazine results in increased expression of IL6 protein] (PMID 33754881)
- epigallocatechin gallate inhibits the reaction [Oxygen deficiency results in decreased expression of KLF4 mRNA] (PMID 28478070)
- epigallocatechin gallate inhibits the reaction [Oxygen deficiency results in decreased expression of KLF4 protein] (PMID 28478070)
- KLF4 protein promotes the reaction [epigallocatechin gallate inhibits the reaction [Oxygen deficiency results in decreased expression of MFN2 mRNA]] (PMID 28478070)
- KLF4 protein promotes the reaction [epigallocatechin gallate inhibits the reaction [Oxygen deficiency results in decreased expression of MFN2 protein]] (PMID 28478070)
- KLF4 protein results in increased susceptibility to epigallocatechin gallate (PMID 28478070)
- epigallocatechin gallate inhibits the reaction [Isoproterenol results in decreased activity of LCAT protein] (PMID 20024955)
- epigallocatechin gallate inhibits the reaction [Oxygen deficiency results in increased phosphorylation of MAPK1 protein] (PMID 28478070)
- epigallocatechin gallate results in increased phosphorylation of and results in increased activity of MAPK1 protein (PMID 15210717)
- MFN2 protein promotes the reaction [epigallocatechin gallate inhibits the reaction [Oxygen deficiency results in increased phosphorylation of MAPK1 protein]] (PMID 28478070)
- epigallocatechin gallate inhibits the reaction [Oxygen deficiency results in increased phosphorylation of MAPK3 protein] (PMID 28478070)
- epigallocatechin gallate results in increased phosphorylation of and results in increased activity of MAPK3 protein (PMID 15210717)
- MFN2 protein promotes the reaction [epigallocatechin gallate inhibits the reaction [Oxygen deficiency results in increased phosphorylation of MAPK3 protein]] (PMID 28478070)
- [Tea results in increased abundance of epigallocatechin gallate] inhibits the reaction [Histamine results in increased expression of MAPK8 mRNA] (PMID 39322001)
- epigallocatechin gallate inhibits the reaction [Oxygen deficiency results in decreased expression of MFN2 mRNA] (PMID 28478070)
- epigallocatechin gallate inhibits the reaction [Oxygen deficiency results in decreased expression of MFN2 protein] (PMID 28478070)
- MFN2 protein results in increased susceptibility to epigallocatechin gallate (PMID 28478070)
- epigallocatechin gallate inhibits the reaction [Carbon Tetrachloride results in increased activity of MMP2 protein] (PMID 17481882)
- epigallocatechin gallate inhibits the reaction [Carbon Tetrachloride results in increased expression of MMP2 mRNA] (PMID 17481882)
- epigallocatechin gallate inhibits the reaction [Carbon Tetrachloride results in increased expression of MMP2 protein] (PMID 17481882)
- epigallocatechin gallate inhibits the reaction [ochratoxin A results in increased expression of NLRP3 mRNA] (PMID 39299375)
- epigallocatechin gallate promotes the reaction [Sulindac inhibits the reaction [1,2-Dimethylhydrazine results in increased expression of PCNA protein]] (PMID 29999212)
- epigallocatechin gallate inhibits the reaction [Carbon Tetrachloride results in increased expression of PDGFRB mRNA] (PMID 19646978)
- epigallocatechin gallate inhibits the reaction [Carbon Tetrachloride results in increased expression of PDGFRB protein] (PMID 19646978)
- [1-Methyl-4-phenylpyridinium co-treated with epigallocatechin gallate] results in increased expression of PPARGC1A mRNA (PMID 22742579)
- [1-Methyl-4-phenylpyridinium co-treated with epigallocatechin gallate] results in increased expression of PPARGC1A protein (PMID 22742579)
- epigallocatechin gallate analog inhibits the reaction [Dietary Fats results in decreased expression of PPARGC1A protein] (PMID 39577827)
- 1-Butanol inhibits the reaction [epigallocatechin gallate results in increased expression of PTGS2 protein] (PMID 15210717)
- epigallocatechin gallate inhibits the reaction [1,2-Dimethylhydrazine results in increased expression of PTGS2 protein] (PMID 33754881)
- epigallocatechin gallate promotes the reaction [Sulindac inhibits the reaction [1,2-Dimethylhydrazine results in increased expression of PTGS2 protein]] (PMID 29999212)
- Go 6976 inhibits the reaction [epigallocatechin gallate results in increased expression of PTGS2 protein] (PMID 15210717)
- SB 203580 inhibits the reaction [epigallocatechin gallate results in increased expression of PTGS2 protein] (PMID 15210717)
- [Tea results in increased abundance of epigallocatechin gallate] inhibits the reaction [Histamine results in increased expression of PTGS2 protein] (PMID 39322001)
- [candesartan co-treated with epigallocatechin gallate] inhibits the reaction [Gentamicins results in increased phosphorylation of RELA protein] (PMID 30368989)
- epigallocatechin gallate inhibits the reaction [1,2-Dimethylhydrazine results in increased expression of RELA protein] (PMID 33754881)
- epigallocatechin gallate inhibits the reaction [Gentamicins results in increased phosphorylation of RELA protein] (PMID 30368989)
- [1-Methyl-4-phenylpyridinium co-treated with epigallocatechin gallate] results in increased expression of SIRT1 protein (PMID 22742579)
- epigallocatechin gallate analog inhibits the reaction [Dietary Fats results in decreased expression of SIRT1 protein] (PMID 39577827)
- epigallocatechin gallate inhibits the reaction [Ethinyl Estradiol results in decreased expression of SLC10A1 protein] (PMID 23146761)
- epigallocatechin gallate inhibits the reaction [Ethinyl Estradiol results in decreased expression of SLC10A2 mRNA] (PMID 23146761)
- epigallocatechin gallate inhibits the reaction [Ethinyl Estradiol results in decreased expression of SLC51A mRNA] (PMID 23146761)
- [epigallocatechin gallate co-treated with Ethinyl Estradiol] results in increased expression of SLC51B mRNA (PMID 23146761)
- [1-Methyl-4-phenylpyridinium co-treated with epigallocatechin gallate] results in increased expression of SOD1 mRNA (PMID 22742579)
- epigallocatechin gallate inhibits the reaction [Acrylamide results in decreased activity of SOD1 protein] (PMID 28056603)
- epigallocatechin gallate affects the reaction [Doxorubicin affects the expression of and affects the activity of SOD2 protein] (PMID 20666448)
- epigallocatechin gallate analog inhibits the reaction [Dietary Fats results in increased expression of SREBF1 protein] (PMID 39577827)
- epigallocatechin gallate inhibits the reaction [ochratoxin A results in increased expression of TGFB1 mRNA] (PMID 39299375)
- [Taurine co-treated with epigallocatechin gallate co-treated with Genistein] inhibits the reaction [Carbon Tetrachloride results in increased expression of TGFB1 protein] (PMID 25448286)
- [candesartan co-treated with epigallocatechin gallate] inhibits the reaction [Gentamicins results in increased expression of TNF protein] (PMID 30368989)
- epigallocatechin gallate inhibits the reaction [Gentamicins results in increased expression of TNF protein] (PMID 30368989)
- [epigallocatechin gallate co-treated with coenzyme Q10] inhibits the reaction [Cisplatin results in increased phosphorylation of TP53 protein] (PMID 33393703)
- epigallocatechin gallate analog inhibits the reaction [Dietary Fats results in decreased expression of UCP1 protein] (PMID 39577827)

Effects on cell and tissue processes:
- epigallocatechin gallate inhibits the reaction [Acrylamide results in decreased acetylcholinesterase activity], in PC12 Cells (PMID 27920337)
- [epigallocatechin gallate co-treated with coenzyme Q10] inhibits the reaction [Cisplatin results in increased alkaline phosphatase activity], in Serum (PMID 33393703)
- [epigallocatechin gallate co-treated with coenzyme Q10] inhibits the reaction [Cisplatin results in increased apoptotic chromosome condensation], in Hepatocytes (PMID 33393703)
- [epigallocatechin gallate co-treated with coenzyme Q10] inhibits the reaction [Cisplatin results in increased apoptotic process], in Liver, Cell Nucleus (PMID 33393703)
- epigallocatechin gallate analog inhibits the reaction [Dietary Fats results in increased brown fat cell proliferation], in Adipose Tissue, Brown (PMID 39577827)
- epigallocatechin gallate analog inhibits the reaction [[Dietary Fats results in increased brown fat cell proliferation] which results in decreased expression of PPARGC1A protein], in Adipose Tissue, Brown (PMID 39577827)
- epigallocatechin gallate analog inhibits the reaction [[Dietary Fats results in increased brown fat cell proliferation] which results in decreased expression of SIRT1 protein], in Adipose Tissue, Brown (PMID 39577827)
- epigallocatechin gallate analog inhibits the reaction [[Dietary Fats results in increased brown fat cell proliferation] which results in decreased expression of UCP1 protein], in Adipose Tissue, Brown (PMID 39577827)
- epigallocatechin gallate results in increased cell death, in Bone Marrow, Mesenchymal Stem Cells, Cells, Cultured (PMID 21877759)
- epigallocatechin gallate inhibits the reaction [1,2-Dimethylhydrazine results in increased cell death in response to oxidative stress], in Colon, Goblet Cells (PMID 33754881)
- [epigallocatechin gallate co-treated with Sulindac] inhibits the reaction [Azoxymethane results in increased cell population proliferation], in Colon (PMID 11809530)
- epigallocatechin gallate inhibits the reaction [Azoxymethane results in increased cell population proliferation], in Colon (PMID 11809530)
- epigallocatechin gallate inhibits the reaction [Doxorubicin results in decreased cell population proliferation], in Myocytes, Cardiac (PMID 20666448)
- epigallocatechin gallate results in decreased cell population proliferation, in Aorta, Myocytes, Smooth Muscle (PMID 11501167)
- [Tea results in increased abundance of epigallocatechin gallate] inhibits the reaction [Histamine results in decreased cell redox homeostasis], in Brain (PMID 39322001)
- epigallocatechin gallate inhibits the reaction [Acrylamide affects cellular metabolic process], in PC12 Cells (PMID 27920337)
- [epigallocatechin gallate co-treated with coenzyme Q10] inhibits the reaction [[Cisplatin results in increased cellular response to DNA damage stimulus] which results in increased abundance of 8-Hydroxy-2'-Deoxyguanosine], in Liver, Mitochondria (PMID 33393703)
- epigallocatechin gallate inhibits the reaction [Acrylamide results in increased cellular response to DNA damage stimulus], in Cerebral Cortex (PMID 28056603)
- epigallocatechin gallate analog inhibits the reaction [[Dietary Fats affects cholesterol metabolic process] which results in decreased abundance of Cholesterol, HDL], in Serum (PMID 39577827)
- epigallocatechin gallate analog inhibits the reaction [[Dietary Fats affects cholesterol metabolic process] which results in increased abundance of Cholesterol], in Feces (PMID 39577827)
- epigallocatechin gallate analog inhibits the reaction [[Dietary Fats affects cholesterol metabolic process] which results in increased abundance of Cholesterol], in Serum (PMID 39577827)
- epigallocatechin gallate analog inhibits the reaction [[Dietary Fats affects cholesterol metabolic process] which results in increased abundance of Cholesterol, LDL], in Serum (PMID 39577827)
- [epigallocatechin gallate co-treated with coenzyme Q10] inhibits the reaction [Cisplatin results in decreased copper ion homeostasis], in Kidney (PMID 25382014)
- [epigallocatechin gallate co-treated with coenzyme Q10] inhibits the reaction [[Cisplatin results in decreased copper ion homeostasis] which results in decreased abundance of Copper], in Kidney (PMID 25382014)
- epigallocatechin gallate inhibits the reaction [Cisplatin results in decreased copper ion homeostasis], in Kidney (PMID 25382014)
- epigallocatechin gallate inhibits the reaction [[Cisplatin results in decreased copper ion homeostasis] which results in decreased abundance of Copper], in Kidney (PMID 25382014)
- [epigallocatechin gallate co-treated with coenzyme Q10] inhibits the reaction [Cisplatin results in decreased cytochrome-c oxidase activity], in Liver, Mitochondria (PMID 33393703)
- epigallocatechin gallate inhibits the reaction [[1,2-Dimethylhydrazine results in increased detection of oxidative stress] which results in increased abundance of Malondialdehyde], in Colon (PMID 33754881)
- epigallocatechin gallate inhibits the reaction [[Morphine results in increased detection of oxidative stress] which results in increased abundance of Malondialdehyde], in Hippocampus (PMID 32129083)
- epigallocatechin gallate inhibits the reaction [lead acetate results in decreased epithelial structure maintenance], in Seminiferous Tubules (PMID 31054310)
- epigallocatechin gallate results in decreased fat cell differentiation, in Bone Marrow, Mesenchymal Stem Cells, Cells, Cultured (PMID 21877759)
- epigallocatechin gallate inhibits the reaction [lead acetate results in decreased flagellated sperm motility], in Semen (PMID 31054310)
- epigallocatechin gallate results in increased gamma-aminobutyric acid biosynthetic process, in Paraventricular Hypothalamic Nucleus (PMID 27659729)
- epigallocatechin gallate results in decreased glutamate biosynthetic process, in Paraventricular Hypothalamic Nucleus (PMID 27659729)
- [epigallocatechin gallate co-treated with coenzyme Q10] inhibits the reaction [[Cisplatin affects glutathione metabolic process] which results in decreased abundance of Glutathione], in Liver, Mitochondria (PMID 33393703)
- [epigallocatechin gallate co-treated with coenzyme Q10] inhibits the reaction [Cisplatin results in increased glutathione metabolic process], in Kidney (PMID 25382014)
- [epigallocatechin gallate co-treated with coenzyme Q10] inhibits the reaction [[Cisplatin results in increased glutathione metabolic process] which results in decreased abundance of Glutathione], in Kidney (PMID 25382014)
